Relations of Homo sapiens C2orf49 in Comparative Toxicogenomics Database, through Pathway Commons

C2orf49 is affected by FR900359 [PMID 37730182]; coumarin [PMID 35688186]; hexadecanoic acid [PMID 28073184].